Debiased Sparse Partial Correlation (DSPC) network of fatty acids
Lipidomic Landscapes of Cryopreserved Sperm from Alpine and Spanish–Creole Bucks. Mustafa Bodu, et al. Animals (Basel). 2025 Jul;15(13). PMC12248898, F6

Debiased Sparse Partial Correlation (DSPC) network of fatty acids. Pathway and network analyses of the fatty acids with the highest VIP scores (16:0, 18:2, and 18:1-cis-9) and the most abundant fatty acids (20:0 and 24:0) were performed using MetScape
